Organism: Homo sapiens

Components:
AXIN1 (Axin-1, UniProt O15169), 1 copy
APC2 (Adenomatous polyposis coli protein 2, UniProt O95996)
CSNK1A1 (Casein kinase I isoform alpha, UniProt P48729)
GSK3A (Glycogen synthase kinase-3 alpha, UniProt P49840), 1 copy

EC: 2.7.11.1, 2.7.11.26
Rhea reactions: RHEA:46608, RHEA:17989
Evidence: biological system reconstruction evidence based on inference from background scientific knowledge used in manual assertion (ECO:0005547)
References: PMID 25200911, PMID 23169527

Complex: Beta-catenin destruction core complex, APC2-AXIN1-GSK3A variant
Complex Portal accession: CPX-442

Phosphorylates cytoplasmic beta-catenin (CTNNB1) by CSNK1A1 and glycogen synthase kinase 3 (GSK3) in the absence of WNT-signalling, thus positively controlling its continuous proteasome-mediated degradation. CSNK1A1 phosphorylates CTNNB1 on Ser-45 and primes successive phosphorylation of Thr-41, Ser-37, and Ser-33 by GSK3. Phosphorylation of CTNNB1 promotes its subsequent ubiquitination which targets the protein for degradation by the proteasome. Without WNT, Axin is also phosphorylated by GSK3, and thereby kept in an active (‘open’) conformation for beta-catenin binding and degradation. Upon WNT stimulation, the ternary WNT-FZ-LRP6 complex is formed and recruits the scaffold protein DVL and the beta-catenin destruction complex. As a result, GSK3 is inhibited, CTNNB1 is not ubiquitinated and accumulates in the nucleus, where it acts as a coactivator for transcription factors of the TCF/LEF family, leading to activation of WNT responsive genes. GSK3A is normally excluded from the nucleus and appears to only accumulate there, and regulate CTNNB1 levels, following activation of calpain in response to calcium levels.

Properties: Axin serves as scaffold of this complex and binds directly to all complex components.

Gene Ontology: protein serine/threonine kinase activity (GO:0004674); proteasome-mediated ubiquitin-dependent protein catabolic process (GO:0043161); beta-catenin binding (GO:0008013); beta-catenin destruction complex (GO:0030877)